Pathway figure: Expression of functional neuronal receptor latrophilin 1 in human acute myeloid leukaemia cells
Paper: Expression of functional neuronal receptor latrophilin 1 in human acute myeloid leukaemia cells. Vadim V. Sumbayev, et al. Oncotarget. 2016 Jul 19;7(29):45575-45583. PMC5216743, Figure 6
Text mining of the figure suggests these Homo sapiens genes: TLR4, BTK, TSC2, TSC1, EIF4E

Caption: LPHN1 transcription and translation is induced in AML cells. LPS upregulates LPHN1 transcription and triggers TLR4-mediated activation of the mTOR pathway, which increases translation of LPHN1 and IL-6. In addition, both LPS (through TLR4 and Btk) and LTX (through LPHN1 and Gq) activate PLC, which produces IP3, leading to release of Ca2+ from the ER. Increased cytosolic Ca2+ triggers exocytosis of IL-6. Abbreviations: Btk, Bruton's tyrosine kinase; MD, myeloid differentiation factor 88; TAP, Toll-like receptor intracellular TIR domain-associated protein; PI-3K, phosphatidylinositol 3-kinase; PDK, phosphatidylinositol-3-phosphate-dependent kinase; IP3, inositol trisphosphate; PLC, phospholipase C; Gq, Gαq subunit of a heterotrimeric G protein; TSC1/TSC2, tuberous sclerosis proteins 1 and 2; eIF4E, eukaryotic translation initiation factor 4E; p70S6K1, mTOR-dependent S6 kinase 1; ER, endoplasmic reticulum. Symbols: ←activation; ├ inactivation; dotted lines, indirect process involving multiple steps.
